Organism: Homo sapiens
Category: Drug Action

Compounds and other labels in the diagram:
Sotalol

Pathway: Sotalol Drug Metabolism Action Pathway (PW144611)